Pathway: chorismate biosynthesis
Organism: Herpetosiphon aurantiacus (strain ATCC 23779 / DSM 785 / 114-95)

Class: Metabolic intermediate biosynthesis

Sub-pathway: chorismate from D-erythrose 4-phosphate and phosphoenolpyruvate
Step 3 of 7: 3-dehydroquinate dehydratase, gene aroQ (Haur_2973), UniProt A9B3N9, EC 4.2.1.10
  3-dehydroquinate = 3-dehydroshikimate + H2O [RHEA:21096]
  Function: Catalyzes a trans-dehydration via an enolate intermediate.
  Evidence for the pathway: by sequence model
Step 6 of 7: 3-phosphoshikimate 1-carboxyvinyltransferase, gene aroA (Haur_0970), UniProt A9AZ72, EC 2.5.1.19
  3-phosphoshikimate + phosphoenolpyruvate => 5-O-(1-carboxyvinyl)-3-phosphoshikimate + phosphate [RHEA:21256]
  Location: Cytoplasm
  Evidence for the pathway: by sequence model
Step 7 of 7: Chorismate synthase, gene aroC (Haur_4081), UniProt A9AWF4, EC 4.2.3.5
  5-O-(1-carboxyvinyl)-3-phosphoshikimate = chorismate + phosphate [RHEA:21020]
  Cofactors: FMNH2
  Evidence for the pathway: by sequence model
